# pikachurin
KEGG ortholog K24341
Symbol: EGFRAM

Functional classification
- KEGG Orthology (KO) > Brite Hierarchies > Protein families: signaling and cellular processes > Domain-containing proteins not elsewhere classified
- Domain-containing proteins not elsewhere classified > Laminin domain-containing proteins > Laminin G domain-containing proteins

Genes in model organisms
- Homo sapiens (human): EGFLAM
- Mus musculus (house mouse): Egflam
- Drosophila melanogaster (fruit fly): Dmel_CG8403
- Rattus norvegicus (rat): Egflam
- Danio rerio (zebrafish): egflam

References
- Yamada Y et al. Identification of EGFLAM, SPATC1L and RNASE13 as novel susceptibility loci for aortic aneurysm in Japanese individuals by exome-wide association studies. Int J Mol Med 39:1091-1100 (2017) doi:10.3892/ijmm.2017.2927
